# Tauropine
KEGG compound C01616
Also called: N2-(D-1-Carboxyethyl)taurine

Properties
- Formula: C5H11NO5S
- Exact mass: 197.0358
- Mol weight: 197.21

Reactions
- Tauropine + NAD+ + H2O <=> Taurine + Pyruvate + NADH + H+ (R01683, EC 1.5.1.23)

Cross-references
- CAS: 33497-79-9
- PubChem: 4768
- NIKKAJI: J753.258J
